Pathway figure: Mitochondria-mediated intrinsic (a) and death receptor-mediated extrinsic (b) pathway
Paper: Potential of apoptotic pathway-targeted cancer therapeutic research: Where do we stand?. S Baig, et al. Cell Death Dis. 2016 Jan;7(1):e2058. PMC4816162, Figure 1
Possible Homo sapiens genes, matched automatically to the figure's text: TRADD, FADD, BAX, XIAP

Caption: The mitochondria-mediated intrinsic (a) and death receptor-mediated extrinsic (b) pathway. Apaf-1, apoptotic protease activating factor 1; FADD, Fas-associated death domain; TRADD, TNFR-associated death domain protein
